# Ceramide phosphoinositol

SwissLipids class SLM:000000392.
Abbreviation: IPC
Synonyms: Inositol-1-phosphoceramide
Parent class: Ceramides and derivatives; Phosphosphingolipids
Formula: C10H17NO11PR2
SMILES: O[C@H]([*])[C@H](COP([O-])(=O)O[C@H]1[C@H](O)[C@@H](O)[C@H](O)[C@@H](O)[C@H]1O)NC([*])=O
ChEBI: CHEBI:64916
Subclasses: Ceramide phosphoinositol (d18:0)
Lipid structures in the class: 4
PMIDs: 10888667, 20727985